Drug: Ceftiofur (INN)
KEGG drug D07657
Also called: Naxcel [veterinary] (TN)

## Properties
* Formula: C19H17N5O7S3
* Exact mass: 523.0290
* Mol weight: 523.57

## Efficacy
* Antibacterial (veterinary), Cell wall biosynthesis inhibitor

## Targets
* penicillin binding protein

## Pathways of the targets
* Peptidoglycan biosynthesis (ko00550)

## Interactions
* Drug interaction

## Class
* Antibacterial
* DG01710  beta-Lactam antibiotic
* DG01714  Cephalosporin skeleton group
* DG01488  Cephem
* DG01804  Oxyimino beta-lactam

## Classification
* Drug groups > Antibacterial > DG01710  beta-Lactam antibiotic > DG01714  Cephalosporin skeleton group > DG01488  Cephem > DG01434  Ceftiofur
* Drug groups > Antibacterial > DG01804  Oxyimino beta-lactam > DG01434  Ceftiofur
* Antimicrobials > Antibacterials > Cell wall biosynthesis inhibitor, beta-lactam > Other cephalosporin

## Comment
* Cephalosporins
* Chemical structure group: DG01434

## Cross-references
* CAS: 80370-57-6
* PubChem: 51091961
* LigandBox: D07657
* J-GLOBAL: J33.126K
